MNXR182896: 1,4-alpha-D-Glucan maltohydrolase

Reaction: D-maltose + Maltodextrin = Starch
Not balanced or not checked.

The same reaction in each source database:
- ModelSEED rxn39324 (1,4-alpha-D-Glucan maltohydrolase): Starch = Maltose + Maltodextrin
